IL1RAP: pathway-derived functional interactions
Reactome functional interaction network. Organism: Homo sapiens.

IL1RAP acts on [activation, same complex, shared input] IRAK1, PIK3CA, PIK3R1, TRAF6.
IL1RAP acts on [activation] AREG, BDNF, BTC, CD19, CD28, CD80, CD86, EGF, EGFR, EPGN, ERBB2, ERBB3, ERBB4, EREG, ESR1, FGF1, FGF10, FGF16, FGF17, FGF18, FGF19, FGF2, FGF20, FGF22, FGF23, FGF3, FGF4, FGF5, FGF6, FGF7, FGF8, FGF9, FGFR1, FGFR2, FGFR3, FGFR4, FLT3, FLT3LG, FRS2, FYN, GAB1, GAB2, GRB2, HBEGF, HGF, ICOS, IRS1, IRS2, KIT, KITLG, KL, KLB, LCK, MET, NFKB1, NRG1, NRG2, NRG4, NTF3, NTF4, NTRK2, NTRK3, PDGFA, PDGFB, PDGFRA, PDGFRB, PIK3AP1, PIK3CB, PIK3CD, PIK3CG, PIK3R2, PIK3R5, PIK3R6, PTPN11, RAC1, RAC2, RELA, RHOG, SRC, STRN, TGFA, TRAT1, VAV1.
IL1RAP inhibits (-) [inhibition, same complex, shared input] IRAK4, MYD88.
IL1RAP is functionally linked, without direction, to [same complex, shared input] IL1A, IL1B, IL1R1, IL1RL1, IL33, IL36A, IL36B, IL36G, PTPRD, TOLLIP.
IL1RAP is functionally linked, without direction, to [same complex] TICAM2.
IL1RAP is functionally linked, without direction, to [shared input] IRAK2.
IL1RAP is inhibited by (-) [inhibition, same complex, shared input] IL1RL2.
IL1RAP is inhibited by (-) [inhibition] IL1F10, IL1RN, IL36RN, IRAK3.